Thermodynamics of the reactions of phenylpyruvate tautomerase (EC 5.3.2.1), NIST TECRDB

keto-phenylpyruvate(aq) = enol-phenylpyruvate(aq)
  Blasi F.; Fragomele F.; Covelli I.; J. Biol. Chem.; 244 4864 (1969). Method: spectrophotometry. Buffer: phosphate.
  - K' 0.1, T 298.15 K, pH 7.8, rating C